Pathway: 2-deoxy-D-ribose 1-phosphate degradation
Organism: Shewanella sp. (strain MR-7)

Class: Carbohydrate degradation

Sub-pathway: D-glyceraldehyde 3-phosphate and acetaldehyde from 2-deoxy-alpha-D-ribose 1-phosphate
Step 1 of 2: Phosphopentomutase, gene deoB (Shewmr7_1104), UniProt Q0HXQ2, EC 5.4.2.7
  2-deoxy-alpha-D-ribose 1-phosphate = 2-deoxy-D-ribose 5-phosphate [RHEA:27658]
  alpha-D-ribose 1-phosphate = D-ribose 5-phosphate [RHEA:18793]
  Cofactors: Mn(2+)
  Location: Cytoplasm
  Function: Isomerase that catalyzes the conversion of deoxy-ribose 1-phosphate (dRib-1-P) and ribose 1-phosphate (Rib-1-P) to deoxy-ribose 5-phosphate (dRib-5-P) and ribose 5-phosphate (Rib-5-P), respectively.
  Evidence for the pathway: by sequence model
Step 2 of 2: Deoxyribose-phosphate aldolase, gene deoC (Shewmr7_1102), UniProt Q0HXQ4, EC 4.1.2.4
  2-deoxy-D-ribose 5-phosphate = D-glyceraldehyde 3-phosphate + acetaldehyde [RHEA:12821]
  Location: Cytoplasm
  Function: Catalyzes a reversible aldol reaction between acetaldehyde and D-glyceraldehyde 3-phosphate to generate 2-deoxy-D-ribose 5-phosphate.
  Evidence for the pathway: by sequence model
